Regulon: GalR regulon
Organism: Vibrio fischeri ES114
Source: RegPrecise 3
Regulator type: Transcription factor
Regulation mode: repressor
Size: 5 genes in 2 operons
Method: comparative genomics reconstruction; positions are relative to the first gene's start codon
Biological process: Galactose utilization
Effector: Galactose
Regulator family: LacI
Regulator locus tag: VF_A0361
Regulog: GalR - Vibrionales

Regulated operons:
Operon galR
  Site: TAATGATAACGTTTACAAAA at -107 (score 5.7)
  galR (VF_A0361): Transcriptional regulator for galactose and lactose utilization, LacI family
Operon galE-galT-galK-galM
  Sites: GATTGTAAACGTTTACAATT at -247 (score 5.6); TAGTGTAAACGTTTACATTT at -92 (score 6.4)
  galE (VF_A0352): UDP-glucose 4-epimerase (EC 5.1.3.2)
  galT (VF_A0353): Galactose-1-phosphate uridylyltransferase (EC 2.7.7.12)
  galK (VF_A0355): Galactokinase (EC 2.7.1.6)
  galM (VF_A0356): Aldose 1-epimerase (EC 5.1.3.3)
